A KEGG ortholog group

Pathways:
* Two-component system (map02020)

Functional classification:
* KEGG Orthology (KO) > Brite Hierarchies > Protein families: signaling and cellular processes > Transporters
* Transporters > Major facilitator superfamily (MFS) > Phosphate and organophosphate transporters > Organophosphate:Pi antiporter (OPA) family

This ortholog is MFS transporter, OPA family, hexose phosphate transport protein UhpT.
KEGG ortholog K07784
Symbol: uhpT

Genes in model organisms:
* Escherichia coli K-12 MG1655: uhpT

Cross-references:
* COG: COG2271
* TC: 2.A.1.4.1

References:
* Island MD et al. Structure and function of the uhp genes for the sugar phosphate transport system in Escherichia coli and Salmonella typhimurium. J Bacteriol 174:2754-62 (1992) PMID:1569007
* Sonna LA et al. The mechanism of glucose 6-phosphate transport by Escherichia coli. J Biol Chem 263:6625-30 (1988) PMID:3283129
